Disorders of the Calcium Sensing Signaling Pathway: From Familial Hypocalciuric Hypercalcemia (FHH) to Life Threatening Conditions in Infancy
Disorders of the Calcium Sensing Signaling Pathway: From Familial Hypocalciuric Hypercalcemia (FHH) to Life Threatening Conditions in Infancy. Jakob Höppner, et al. J Clin Med. 2022 May;11(9):2595. PMC9100033, F1

The intracellular cascade following ligand (calcium-) binding to the calcium-sensing receptor. Abbreviations: Ca2+, calcium; CaSR, calcium sensing receptor; AP2S1, adaptor-related protein complex 2 subunit 2; Gi, inhibitory G-protein; cAMP, cyclic adenosine monophosphate; PLC, phospholipase C; PIP3, phosphatidylinositol-3,4,5-triphosphate; DAG, diacylglycerol; PKC, protein kinase C.

Candidate Homo sapiens genes, from OCR of the figure and alias matching: AP2S1, CASR, GAL
